mebudipine
Cornu aspersum, Comparative Toxicogenomics Database, MeSH C110812

Effects on cell and tissue processes:
- mebudipine results in decreased calcium-mediated signaling, in Ganglia, Neurons (PMID 14594195)
- mebudipine affects regulation of membrane potential, in Ganglia, Neurons (PMID 14594195)
